Organism: Arabidopsis thaliana
Source: PlantGSEA

Genes (27):
AGL21, BRM, CLE17, CYP79B2, CYP79B3, DUR3, EIR1, GA2OX8, GA3OX2, HMG, MGP, MYB56, NAP, NUC, PAN, PI, PIN1, PIN3, PIN4, PIN7, PLP3a, RHA2B, SPT16, TEL1, TEL2,
ULT2, XPL1

Set: PRIMARY_ROOT_APICAL_MERISTEM
PO:0006081 primary root apical meristem
Authors: TAIR workers
Collection: PO
